A KEGG ortholog group

Pathways:
Photosynthesis (map00195)
Metabolic pathways (map01100)

Functional classification:
KEGG Orthology (KO) > Brite Hierarchies > Protein families: metabolism > Photosynthesis proteins
Photosynthesis proteins > Photosystem and electron transport system > Photosystem II (P680 chlorophyll a) [OT] > Other subunits in plants

Name of this ortholog: photosystem II PsbW protein
KEGG ortholog K02721
Symbol: psbW

Genes in model organisms:
Arabidopsis thaliana (thale cress): PSBW
Oryza sativa japonica (Japanese rice): PSBW, 4339270
